Ortholog: dihydrofolate reductase
KEGG ortholog K00287
Symbol: DHFR, folA
EC: 1.5.1.3

[Reactions catalysed]
* Tetrahydrofolate + NAD+ <=> Dihydrofolate + NADH + H+ (R00936)
* Tetrahydrofolate + 2 NAD+ <=> Folate + 2 NADH + 2 H+ (R00937)
* Tetrahydrofolate + NADP+ <=> Dihydrofolate + NADPH + H+ (R00939)
* Tetrahydrofolate + 2 NADP+ <=> Folate + 2 NADPH + 2 H+ (R00940)
* Dihydrofolate + NAD+ <=> Folate + NADH + H+ (R02235)
* Dihydrofolate + NADP+ <=> Folate + NADPH + H+ (R02236)
* Tetrahydrobiopterin + NADP+ <=> 7,8-Dihydrobiopterin + NADPH + H+ (R11765)

[Pathways]
* One carbon pool by folate (map00670)
* Folate biosynthesis (map00790)
* Metabolic pathways (map01100)
* Biosynthesis of cofactors (map01240)
* Antifolate resistance (map01523)
* Folate transport and metabolism (map04981)

[Modules]
* Tetrahydrofolate biosynthesis, GTP => THF (M00126)
* Tetrahydrofolate biosynthesis, mediated by ribA and trpF, GTP => THF (M00840)

[Diseases]
* Dihydrofolate reductase deficiency (H01197)

[Functional classification]
* Enzymes > 1. Oxidoreductases > 1.5  Acting on the CH-NH group of donors > 1.5.1  With NAD+ or NADP+ as acceptor > 1.5.1.3  dihydrofolate reductase

[Genes in model organisms]
* Homo sapiens (human): DHFR, DHFR2
* Mus musculus (house mouse): Dhfr
* Drosophila melanogaster (fruit fly): Dhfr
* Caenorhabditis elegans (nematode): dhfr-1
* Saccharomyces cerevisiae (budding yeast): DFR1
* Escherichia coli K-12 MG1655: folA
* Bacillus subtilis subsp. subtilis 168: dfrA
* Rattus norvegicus (rat): Dhfr
* Danio rerio (zebrafish): zgc:153031, dhfr
* Schizosaccharomyces pombe (fission yeast): dfr1
* Mycobacterium tuberculosis H37Rv: dfrA
* Pseudomonas aeruginosa PAO1: folA

[Cross-references]
* COG: COG0262
* GO: 0004146

[References]
* Yang JK et al. Human dihydrofolate reductase gene organization. Extensive conservation of the G + C-rich 5' non-coding sequence and strong intron size divergence from homologous mammalian genes. J Mol Biol 176:169-87 (1984) PMID:6235374
